Pathway figure: Case of UDP-Galactose 4′-Epimerase Deficiency Associated with Dyshematopoiesis and Atrioventricular Valve Malformations: An Exceptional Clinical Phenotype Explained by Altered N-Glycosylation with Relative Preservation of the Leloir Pathway
Paper: A Case of UDP-Galactose 4′-Epimerase Deficiency Associated with Dyshematopoiesis and Atrioventricular Valve Malformations: An Exceptional Clinical Phenotype Explained by Altered N-Glycosylation with Relative Preservation of the Leloir Pathway. Christopher A. Febres-Aldana, et al. Mol Syndromol. 2020 Dec;11(5-6):320-329. PMC7802442, F4
Text mining of the figure suggests these Homo sapiens genes: GAL, GLC1P, GALT, UGP2, GALE

Caption: Potential mechanisms of disease in GALE deficiency. UDP-galactose-4′-epimerase (GALE) along with galactokinase 1 (GALK) and galactose-1-phosphate uridylyltransferase (GALT) constitute the Leloir pathway for the catabolism of galactose. Individuals with generalized GALE deficiency will develop symptoms of galactosemia, liver and cardiac failure, hypotonia, failure to thrive and cataracts, after breastfeeding or milk diet in association with an increase in total galactose. Intermediate forms of GALE deficiency may potentially lead to developmental and hematologic disorders by disturbing posttranslational protein glycosylation. Endogenous and exogenous sources of UDP-glcNAc and UDP-galNAc may not compensate the substrate pool supply for glycan biosynthesis during increased demand. N-glycosylation regulates the distribution, localization, and activation of many proteins including receptors with tyrosine kinase activity. States of cell surface hypoglycosylation are associated with a decrease in survival signals and increased susceptibility to cell death. Abnormal protein glycosylation may explain the manifestations, other than classic galactosemia, observed in individuals with GALE deficiency.
